Strontium-90
Mus musculus, Comparative Toxicogenomics Database, MeSH C000615490

Strontium-90 affects the expression of mRNA:
- Acp5, Alpl, Bglap, Col1a1, Col3a1, Ibsp, Pth1r, Runx2, Spp1, Tnfrsf11b, Tnfsf11 (PMID 23161408)

Strontium-90 results in increased expression of protein:
- Vsig2 (PMID 23161408)
